# PLXNA1
Organism: Homo sapiens

Complexes listed under this subunit:
1. TREM2, PLXNA1 [Cellinker]
2. PlexinA1_complex2: TYROBP, TREM2, PLXNA1 [CellChatDB, CellPhoneDB]
3. PlexinA1-PlexinB1 complex: PLXNB1, PLXNA2, PLXNA3, PLXNA1 [Compleat; PMID 12559962]
4. PlexinA1-Nrp2 complex: NRP2, PLXNA1 [CORUM, CellChatDB, Cellinker, Compleat; PMID 10520995]
5. PlexinA1_complex1: KDR, PLXNA1 [CellChatDB, CellPhoneDB, Cellinker, ICELLNET; PMID 19176370]
6. CRMP-MICAL-PlexinA1 complex, induced by SEMA3A: CRMP1, MICAL1, PLXNA1 [CORUM, Compleat; PMID 18305261]